Pathway figure: Role of CIP2A in OA cartilage
Paper: CIP2A promotes inflammation and exacerbates osteoarthritis by targeting CEMIP. Jingyue Su, et al. Cell Mol Biol Lett. 2025;30(NA). PMC12150572, F8
Candidate Homo sapiens genes, from OCR of the figure and alias matching: REL, CIP2A, KY, CEMIP

Caption: Schematic diagram of the role of CIP2A in OA cartilage. In response to stimuli, CIP2A is ubiquitinated and interacts with CEMIP and PP2A. On one hand, the CIP2A/CEMIP/PP2A axis promotes ECM degradation by mediating the disorder of ECM anabolism and catabolism. On the other hand, it activates NF-κB signaling pathway, upregulates proinflammatory factors, and promotes inflammation. CIP2A leads to cartilage destruction and inflammation, accelerating OA. The schematic diagram created with BioRender.com
